Organism: Homo sapiens
Source: CORUM
Cell line: HEK293 cells
Purification: cross-linking study
Reference: PMID 29233994

Subunits (1):
- SCN5A (sodium voltage-gated channel alpha subunit 5): Sodium channel protein type 5 subunit alpha; 2 copies

Complex: SCN5A homodimer
Nav1.5 (SCN5A), the pore-forming alpha subunit of the cardiac sodium channel (PMID: 37122208). The sodium channel alpha-subunits (SCN5A) not only physically interact with each other but they actually assemble, function and gate as a dimer.
Functions: voltage-gated sodium channel activity; sodium ion transmembrane transport; regulation of sodium ion transmembrane transport
Drugs: The influence of bupivacaine and ropivacaine on the electrophysiological properties of Na+ channels was investigated in human embryonic kidney-293 cells stably transfected with SCN5A channels cloned from the human heart using the patch-clamp technique in the outside-out configuration. Bupivacaine and ropivacaine inhibited SCN5A-encoded Na+ currents in a concentration-dependent and state-dependent manner (PMID: 25692452).
